glyoxal + GMP = N(2)-(1-hydroxy-2-oxoethyl)-GMP
Rhea reaction RHEA:57240

Left side:
- glyoxal: CHEBI:34779; formula C2H2O2, charge 0; SMILES O=CC=O
- GMP [guanosine 5'-monophosphate(2−)]: CHEBI:58115; formula C10H12N5O8P, charge -2; SMILES Nc1nc2c(ncn2[C@@H]2O[C@H](COP(=O)([O-])[O-])[C@@H](O)[C@H]2O)c(=O)[nH]1
Right side:
- N(2)-(1-hydroxy-2-oxoethyl)-GMP [N2-(1-hydroxy-2-oxoethyl)-GMP(2−)]: CHEBI:141576; formula C12H14N5O10P, charge -2; SMILES O=CC(O)Nc1nc2c(ncn2[C@@H]2O[C@H](COP(=O)([O-])[O-])[C@@H](O)[C@H]2O)c(=O)[nH]1
Reaction SMILES (left to right): [H]C(=O)C([H])=O.NC1=NC2=C(N=CN2[C@@H]2O[C@H](COP(=O)([O-])[O-])[C@@H](O)[C@H]2O)C(=O)N1>>[H]C(=O)C(O)N/C1=N/C2=C(N=CN2[C@@H]2O[C@H](COP(=O)([O-])[O-])[C@@H](O)[C@H]2O)C(=O)N1
Status: approved, chemically balanced.
Comment: This reaction can occur spontaneously.

Literature: PMID:23334546, PMID:28596309, PMID:18533367
